Reaction: (3aS,4S,5R,7aS)-5-Hydroxy-7a-methyl-1-oxooctahydro-1H-indene-4-carboxyl-CoA <=> (7aS)-7a-Methyl-1,5-dioxo-2,3,5,6,7,7a-hexahydro-1H-indene-4-carboxyl-CoA
KEGG reaction R13480

Equation:
(3aS,4S,5R,7aS)-5-Hydroxy-7a-methyl-1-oxooctahydro-1H-indene-4-carboxyl-CoA <=> (7aS)-7a-Methyl-1,5-dioxo-2,3,5,6,7,7a-hexahydro-1H-indene-4-carboxyl-CoA

Compounds:
* (3aS,4S,5R,7aS)-5-Hydroxy-7a-methyl-1-oxooctahydro-1H-indene-4-carboxyl-CoA (C23007, C32H50N7O19P3S)
* (7aS)-7a-Methyl-1,5-dioxo-2,3,5,6,7,7a-hexahydro-1H-indene-4-carboxyl-CoA (C23009, C32H46N7O19P3S)

Pathways:
* Steroid degradation (map00984)
* Microbial metabolism in diverse environments (map01120)

Orthologs:
* hydroxylacyl dehydrogenase (scdG, IpdF, K28220)
* acyl-CoA dehydrogenase (scdK, ipdC, K28226)

Comment:
* two-step reaction
* hydroxylacyl dehydrogenase
* acyl-CoA dehydrogenase

References:
* Crowe AM et al. Catabolism of the Last Two Steroid Rings in Mycobacterium tuberculosis and Other  Bacteria. mBio 8:e00321-17 (2017) PMID:28377529
* Horinouchi M and Hayashi T. Comprehensive summary of steroid metabolism in Comamonas testosteroni TA441:  entire degradation process of basic four rings and removal of C12 hydroxyl group. Appl Environ Microbiol 89:e0014323 (2023) PMID:37815361
